Pathway figure: Apoptosis signaling pathway
Paper: A polynomial based model for cell fate prediction in human diseases. Lichun Ma, et al. BMC Syst Biol. 2017;11(Suppl 7):126. PMC5770079, F6
Text mining of the figure suggests these Homo sapiens genes: FAS, TRADD, TRAF2, DAXX, FADD, EIF2AK3, DDIT3, ATF4, EIF2S1, BCL2, BAX, CAPN1, BID, TP53, APAF1, CASP9, CASP8, MDM2, XIAP, CASP6, CASP7, CASP3

Caption: The apoptosis signaling pathway. It mainly involves four parts: the death receptor-induced pathway, endoplasmic reticulum (ER)-mediated pathway, TP53-dependent pathway, as well as the mitochondrial pathway. Stimulated by death ligands (e.g. TNFα), the death receptors recruit adaptor proteins and then activate the mitochondrial pathway or directly induce apoptosis by caspase 8. ER stress promotes apoptosis by ER sensors of IRE1α and EIF2AK3, or release of Ca2+ through IP3R1 channel. TP53 plays an important role in apoptosis by activating the transcription of pro-apoptotic proteins (e.g. BAX) while inhibiting the transcription of anti-apoptotic proteins (e.g. BCL2). In mitochondria, activated BAX stimulates the release of cytochrome c, and eventually triggers the caspase cascades
